Pathway: CDP-diacylglycerol biosynthesis
Organism: Haemophilus ducreyi (strain 35000HP / ATCC 700724)

Class: Phospholipid metabolism

Sub-pathway: CDP-diacylglycerol from sn-glycerol 3-phosphate
Step 1 of 3: Glycerol-3-phosphate acyltransferase, gene plsB (HD_0546), UniProt Q7VNI5, EC 2.3.1.15
  sn-glycerol 3-phosphate + an acyl-CoA = a 1-acyl-sn-glycero-3-phosphate + CoA [RHEA:15325]
  Location: Cell inner membrane; Peripheral membrane protein; Cytoplasmic side
  Evidence for the pathway: by sequence model
